Pectin + n H2O <=> n Methanol + Pectic acid
KEGG reaction R06250

## Equation
Pectin + n H2O <=> n Methanol + Pectic acid

## Compounds
* H2O (C00001, H2O)
* Methanol (C00132, CH4O)

## Enzymes
* pectinesterase (EC 3.1.1.11)

## Comment
* Same as: R02362
